Enzyme: TGFBR2 (transforming growth factor beta receptor 2)
Species: Homo sapiens
Database: iPTMnet

Substrates (phosphorylation sites) (5):
- PARD6A (par-6 family cell polarity regulator alpha): S345 (neXtProt); S345 (SIGNOR); PMID 15761148, 23249950
- TGFBR1 (transforming growth factor beta receptor 1): S172 (HPRD); T176 (HPRD); S165 (neXtProt); S187 (neXtProt); S189 (neXtProt); S191 (neXtProt); T185 (neXtProt); T186 (neXtProt); S172 (SIGNOR); T176 (SIGNOR); S187 (UniProt); S189 (UniProt); S191 (UniProt); T185 (UniProt); T186 (UniProt); PMID 8576253, 8947046, 7774578
- TGFBR2 (transforming growth factor beta receptor 2): S213 (HPRD); S409 (HPRD); S416 (HPRD); S238 (HPRD); S434 (HPRD); S441 (HPRD); S213 (neXtProt); S409 (neXtProt); S416 (neXtProt); Y259 (neXtProt); Y336 (neXtProt); Y424 (neXtProt); S213 (SIGNOR); S409 (SIGNOR); S416 (SIGNOR); PMID 9155023, 9169454
- TGFBR3 (transforming growth factor beta receptor 3): T843 (neXtProt); PMID 11323414, 12958365
- ENG (endoglin): S634 (neXtProt); S635 (neXtProt); PMID 16785228
